Il36b (MGI:MGI:1916927)
Organism: Mus musculus
Type: Gene Ontology causal activity model

Annotated activities:
- Il36b has cytokine activity [genetic interaction: PMID 21860022]
- Il36b acts causally upstream of or within positive regulation of cytokine production [direct assay: PMID 21860022]
- Il36b acts causally upstream of or within positive regulation of interleukin-6 production [genetic interaction: PMID 21860022]
- Il36b acts causally upstream of or within positive regulation of T cell differentiation [genetic interaction: PMID 22968459]
Other statements:
- Il36b (located in extracellular region) [direct assay: PMID 21860022]